Possible Homo sapiens genes, matched automatically to the figure's text: SYK, SHB, CSF1, FYN, LAT, GRB2, SRC, SHOC2, MPRIP, PPID, CREM, JUNB

Caption: The network diagram depicts the coordinate regulation of GRE-containing transcripts involved in T cell receptor signaling. Transcripts in bold are GRE-containing. Transcripts in grey were identified as CELF1 targets in HeLa cells by RNA-IP [].Transcripts in green represent short-lived GRE-containing transcripts expressed in primary human T cells [], []. Transcripts labeled with an asterisk exhibited changes in steady state levels following T-cell receptor stimulation []. This network diagram was built using Ingenuity Pathway Assistant Software.
Paper: Coordinate Regulation of mRNA Decay Networks by GU-rich Elements and CELF1. Irina Vlasova-St. Louis, et al. Curr Opin Genet Dev. ;21(4):444-451. PMC3146975, F1
Pathway figure: Coordinate Regulation of mRNA Decay Networks by GU-rich Elements and CELF1
